Prostaglandin E2 in neuroblastoma: Targeting synthesis or signaling?
Prostaglandin E2 in neuroblastoma: Targeting synthesis or signaling?. Ruida Hou, et al. Biomed Pharmacother. ;156:113966-113966. PMC9682161, F2

Potential crosstalk between PGE2signaling and tumorigenic pathways in NB. Upon activation by PGE2, the Gα subunit released from EP receptors can induce the PKA-associated phosphorylation of Ras, which subsequently activates the Ras/Raf/MEK/ERK signaling. Meanwhile, Gα may also interact with axin to activate the canonical Wnt/β-catenin pathway. On the other hand, the freed Gβγ subunits can induce the PI3K/Akt signaling, which may interact with mTOR and NF-κB to induce the transcription of pro-inflammatory genes and oncogenes. Akt can also phosphory-late GSK-3β and stabilize β-catenin signaling. In addition, β-arrestin/Src complex released upon EP receptor activation may induce the Ras/MAPK pathway, which might contribute to the progression of NB. Abbreviations: Akt, protein kinase B; APC, adenomatous polyposis coli; CK1, casein kinase 1; EGFR, epidermal growth factor receptor; EP, PGE2 receptor; ERK1/2, extracellular signal-regulated kinases 1/2; Grb2, growth factor receptor-bound protein 2; GSK-3β, glycogen synthase kinase 3β; LRP5/6, low-density lipoprotein receptor-related protein 5/6; MEK1/2, MAPK kinase 1/2; mTOR, mammalian target of rapamycin; NF-κB, nuclear factor κB; PI3K, phosphatidylinositol-3-kinase; PIP3, phosphatidylinositol 3,4,5-triphosphate; PKA, protein kinase A; SOS, Son of the Sevenless.

Text mining of the figure suggests these Homo sapiens genes: EGFR, GRB2, SRC, MTOR, LRP5, LRP6, APC, GSK3B, CTNNB1
Text mining of the figure suggests these Mus musculus genes: Egfr, Grb2, ras, Src, Mtor, Lrp5, Lrp6, Apc, Ctnnb1
